gastrodin
Homo sapiens, Comparative Toxicogenomics Database, MeSH C045345

Gastrodin results in increased expression of protein:
- HMOX1 (PMID 26634892)

Gastrodin results in increased phosphorylation of protein:
- STK11 (PMID 26634892)

Interactions in context:
- dorsomorphin inhibits the reaction [[gastrodin co-treated with Oleic Acid] results in increased expression of HMOX1 protein] (PMID 26634892)
- [gastrodin co-treated with Oleic Acid] results in increased expression of HMOX1 protein (PMID 26634892)
- dorsomorphin inhibits the reaction [gastrodin inhibits the reaction [Oleic Acid results in increased expression of IL6 mRNA]] (PMID 26634892)
- gastrodin inhibits the reaction [Oleic Acid results in increased expression of IL6 mRNA] (PMID 26634892)
- dorsomorphin inhibits the reaction [[gastrodin co-treated with Oleic Acid] results in increased phosphorylation of and affects the localization of NFE2L2 protein] (PMID 26634892)
- [gastrodin co-treated with Oleic Acid] results in increased phosphorylation of and affects the localization of NFE2L2 protein (PMID 26634892)
- gastrodin results in increased phosphorylation of and affects the localization of NFE2L2 protein (PMID 26634892)
- dorsomorphin inhibits the reaction [gastrodin inhibits the reaction [Oleic Acid results in increased expression of PTGS2 mRNA]] (PMID 26634892)
- gastrodin inhibits the reaction [Oleic Acid results in increased expression of PTGS2 mRNA] (PMID 26634892)
- gastrodin inhibits the reaction [Oleic Acid results in decreased expression of SOD1 mRNA] (PMID 26634892)
- dorsomorphin inhibits the reaction [gastrodin inhibits the reaction [Oleic Acid results in increased expression of TNF mRNA]] (PMID 26634892)
- gastrodin inhibits the reaction [Oleic Acid results in increased expression of TNF mRNA] (PMID 26634892)

Effects on cell and tissue processes:
- dorsomorphin inhibits the reaction [gastrodin inhibits the reaction [Oleic Acid results in increased lipid catabolic process]], in Liver, Cell Line (PMID 26634892)
- gastrodin inhibits the reaction [Oleic Acid results in increased lipid catabolic process], in Liver, Cell Line (PMID 26634892)
- dorsomorphin inhibits the reaction [gastrodin inhibits the reaction [Oleic Acid results in increased reactive oxygen species biosynthetic process]], in Liver, Cell Line (PMID 26634892)
- gastrodin inhibits the reaction [Oleic Acid results in increased reactive oxygen species biosynthetic process], in Liver, Cell Line (PMID 26634892)
- dorsomorphin inhibits the reaction [gastrodin inhibits the reaction [Oleic Acid results in decreased superoxide dismutase activity]], in Liver, Cell Line (PMID 26634892)
- gastrodin inhibits the reaction [Oleic Acid results in decreased superoxide dismutase activity], in Liver, Cell Line (PMID 26634892)
- gastrodin inhibits the reaction [Oleic Acid results in increased triglyceride biosynthetic process], in Liver, Cell Line (PMID 26634892)
